bisphenol AF
Daphnia magna, Comparative Toxicogenomics Database, MeSH C583074

Bisphenol AF results in increased activity of protein:
- CAT (PMID 36498889)

Effects on cell and tissue processes:
- bisphenol AF results in decreased growth, in Body Regions (PMID 36498889)
- bisphenol AF affects lipid oxidation (PMID 36498889)
- [bisphenol AF affects lipid oxidation] which results in increased abundance of Malondialdehyde (PMID 36498889)
- bisphenol AF results in decreased locomotion involved in locomotory behavior (PMID 36498889)
- [bisphenol AF results in decreased locomotion involved in locomotory behavior] which results in decreased swimming behavior (PMID 36498889)
- [bisphenol AF affects multicellular organism reproduction] which results in decreased molting cycle process (PMID 36498889)
- bisphenol AF results in decreased molting cycle process (PMID 36498889)
- bisphenol AF affects multicellular organism reproduction (PMID 36498889)
- bisphenol AF results in decreased negative regulation of heart rate, in Cardiovascular System (PMID 36498889)
- bisphenol AF results in increased superoxide dismutase activity (PMID 36498889)
- bisphenol AF results in decreased swimming behavior (PMID 36498889)
